# IGO1

Organism: Saccharomyces cerevisiae S288C
Source: Gene Ontology annotations (SGD)

Repressed targets (1):
- CDC55 (S000003158), protein phosphatase 2A regulatory subunit CDC55: target of protein serine/threonine phosphatase inhibitor activity, direct assay, PMID 23273919

Regulator gene: S000005101, phosphatase regulator
